Pathway: tetrahydrofolate interconversion
Organism: Syntrophus aciditrophicus (strain SB)

Class: One-carbon metabolism

Member: Formate--tetrahydrofolate ligase, gene fhs (SYNAS_17640), UniProt Q2LU82, EC 6.3.4.3
  (6S)-5,6,7,8-tetrahydrofolate + formate + ATP = (6R)-10-formyltetrahydrofolate + ADP + phosphate [RHEA:20221]
  Evidence for the pathway: by sequence model
Member: Bifunctional protein FolD, gene folD (SYNAS_19280), UniProt Q2LUP9, EC 1.5.1.5, 3.5.4.9
  (6R)-5,10-methylene-5,6,7,8-tetrahydrofolate + NADP(+) = (6R)-5,10-methenyltetrahydrofolate + NADPH [RHEA:22812]
  (6R)-5,10-methenyltetrahydrofolate + H2O = (6R)-10-formyltetrahydrofolate + H(+) [RHEA:23700]
  Function: Catalyzes the oxidation of 5,10-methylenetetrahydrofolate to 5,10-methenyltetrahydrofolate and then the hydrolysis of 5,10-methenyltetrahydrofolate to 10-formyltetrahydrofolate.
  Evidence for the pathway: by sequence model
Member: Serine hydroxymethyltransferase, gene glyA (SYNAS_01860), UniProt Q2LQM6, EC 2.1.2.1
  (6R)-5,10-methylene-5,6,7,8-tetrahydrofolate + glycine + H2O = (6S)-5,6,7,8-tetrahydrofolate + L-serine [RHEA:15481]
  Cofactors: pyridoxal 5'-phosphate
  Location: Cytoplasm
  Evidence for the pathway: by sequence model
